Organism: Homo sapiens

Regulation collected from pathway and interaction resources:
- Binding partners, no direction known: BLOC1S2 [HINT, IntAct; PMID 33961781, 32296183]; CCDC92 [HINT, IntAct; PMID 33961781, 32296183]; ZBTB33 [HINT, IntAct; PMID 26496610, 33961781, 32296183]

Intercellular roles and location: intracellular

Target: TRIML2
Identifier: Q8N7C3
Protein name: Probable E3 ubiquitin-protein ligase TRIML2